Malonyl-CoA biosynthesis in Ruegeria pomeroyi (strain ATCC 700808 / DSM 15171 / DSS-3) (Silicibacter pomeroyi)

Class: Lipid metabolism

Sub-pathway: malonyl-CoA from acetyl-CoA
Step 1 of 1: Acetyl-coenzyme A carboxylase carboxyl transferase subunit alpha, gene accA (SPO3616), UniProt Q5LME7, EC 2.1.3.15
  N(6)-carboxybiotinyl-L-lysyl-[protein] + acetyl-CoA = N(6)-biotinyl-L-lysyl-[protein] + malonyl-CoA [RHEA:54728]
  Location: Cytoplasm
  Evidence for the pathway: by sequence model
